A compound

Pathways
- alpha-Linolenic acid metabolism (map00592)
- Biosynthesis of secondary metabolites (map01110)

This compound is Pyrethroyl-CoA.
KEGG compound C23149
Also called: (1R,3R)-Pyrethroyl-CoA
